Organism: Homo sapiens
Source: miRTarBase
Content: experimentally tested microRNA to target interactions; genes are those of the organism named

Weak evidence from HITS-CLIP, PMID 19536157 (11):
- ANKRD18A (ankyrin repeat domain 18A)
- CAMKV (CaM kinase like vesicle associated)
- CCDC62 (coiled-coil domain containing 62)
- DIP2A (DIP2 acetate--CoA ligase A)
- MNT (MAX network transcriptional repressor)
- MYO9B (myosin IXB)
- RBM8A (RNA binding motif protein 8A)
- RNF125 (ring finger protein 125)
- SARM1 (sterile alpha and TIR motif containing 1)
- SNX8 (sorting nexin 8)
- TUBD1 (tubulin delta 1)

Weak evidence from HITS-CLIP, PMID 23313552 (2):
CDK1 KIAA1143

Weak evidence from HITS-CLIP, PMID 23824327 (25):
- ZFP62 (ZFP62 zinc finger protein)
- PLEKHA6 (pleckstrin homology domain containing A6)
- COMMD2 (COMM domain containing 2)
- GMPS (guanosine monophosphate synthase)
- DCTN3 (dynactin subunit 3)
- ZYG11B (zyg-11 family member B, cell cycle regulator)
- PXMP4 (peroxisomal membrane protein 4)
- TBL2 (transducin beta like 2)
- YY2 (YY2 transcription factor)
- DARS2 (aspartyl-tRNA synthetase 2, mitochondrial)
- SAMD4A (sterile alpha motif domain containing 4A)
- C1orf87 (chromosome 1 open reading frame 87)
- TRIM65 (tripartite motif containing 65)
- NCBP3 (nuclear cap binding subunit 3)
- AGO2 (argonaute RISC catalytic component 2)
- PDP2 (pyruvate dehydrogenase phosphatase catalytic subunit 2)
- GBP6 (guanylate binding protein family member 6)
- SRFBP1 (serum response factor binding protein 1)
- ACTR1A (actin related protein 1A)
- KLHL23 (kelch like family member 23)
- MTAP (methylthioadenosine phosphorylase)
- MRPS17 (mitochondrial ribosomal protein S17)
- VMAC (vimentin type intermediate filament associated coiled-coil protein)
- RESF1 (retroelement silencing factor 1)
- ZNF428 (zinc finger protein 428)

Weak evidence from HITS-CLIP, PMID 24906430 (1):
REEP5

Weak evidence from HITS-CLIP, PMID 27418678 (5):
ARSD, NAA20, MOG, PSMB9, IGDCC3

Weak evidence from HITS-CLIP, PMID 28735896 (1):
- BCAS3 (BCAS3 microtubule associated cell migration factor)

Weak evidence from PAR-CLIP, PMID 20371350 (4):
ADCY2, NUFIP2, ZBTB18, ZNF678

Weak evidence from PAR-CLIP, PMID 21572407 (2):
CCDC160, RAD18

Weak evidence from PAR-CLIP, PMID 22012620 (6):
- ICOSLG (inducible T cell costimulator ligand)
- LINC02873 (long independently transcribed non-coding RNA 2873)
- NDNF (neuron derived neurotrophic factor)
- SAP30L (SAP30 like)
- STK4 (serine/threonine kinase 4)
- TMSB4X (thymosin beta 4 X-linked)

Weak evidence from PAR-CLIP, PMID 22100165 (3):
- GPR107 (G protein-coupled receptor 107)
- ALG14 (ALG14 UDP-N-acetylglucosaminyltransferase subunit)
- NHLH2 (nescient helix-loop-helix 2)

Weak evidence from PAR-CLIP, PMID 22291592 (1):
- SLC35B2 (solute carrier family 35 member B2)

Weak evidence from PAR-CLIP, PMID 23446348 (1):
- ACSL6 (acyl-CoA synthetase long chain family member 6)

Weak evidence from PAR-CLIP, PMID 23592263 (3):
- ARL8B (ARF like GTPase 8B)
- ATG13 (autophagy related 13)
- CDK6 (cyclin dependent kinase 6)

Weak evidence from PAR-CLIP, PMID 23708386 (1):
- TMEM167A (transmembrane protein 167A)

Weak evidence from PAR-CLIP, PMID 27292025 (4):
- MTRNR2L11 (MT-RNR2 like 11 (pseudogene))
- NUDT3 (nudix hydrolase 3)
- SMYD4 (SET and MYND domain containing 4)
- TACC2 (transforming acidic coiled-coil containing protein 2)

microRNA: hsa-miR-4714-5p
